MNXR172328: hydroxycinnamate 4-beta-glucosyltransferase

Reaction: Sinapoyl-4-O-glucoside + UDP = UDP-alpha-D-glucose + (E)-sinapate
Not balanced or not checked.
Compounds:
- Sinapoyl-4-O-glucoside (MNXM1099776; sabiorkM:30270)
- UDP (MNXM1102128; chebi:58223), C9H11N2O12P2, charge -3, SMILES O=C1C=CN([C@@H]2O[C@H](COP(=O)([O-])OP(=O)([O-])[O-])[C@@H](O)[C@H]2O)C(=O)N1
- UDP-alpha-D-glucose (MNXM1364019; chebi:58885), C15H22N2O17P2, charge -2, SMILES O=C1C=CN([C@@H]2O[C@H](COP(=O)([O-])OP(=O)([O-])O[C@H]3O[C@H](CO)[C@@H](O)[C@H](O)[C@H]3O)[C@@H](O)[C@H]2O)C(=O)N1
- (E)-sinapate (MNXM726760; chebi:30023), C11H11O5, charge -1, SMILES COC1=CC(/C=C/C(=O)[O-])=CC(OC)=C1O
EC numbers: 2.4.1.126 (hydroxycinnamate 4-beta-glucosyltransferase)

The same reaction in each source database:
- SABIO-RK 14466: UDPglucose + Sinapate = UDP + Sinapoyl-4-O-glucoside
